MNXR155485: Diacylglycerol acylhydrolase (22:6(4Z,7Z,10Z,13Z,16Z,19Z)/18:1(9Z))

Reaction: 1,2-Diacyl-sn-glycerol(22:6(4Z,7Z,10Z,13Z,16Z,19Z)/18:1(9Z)) (MNXM1091580) + H2O (WATER) = 1-acylglycerol (22:6(4Z,7Z,10Z,13Z,16Z,19Z)) (MNXM1093337) + (9Z)-octadecenoate (MNXM1364393)
Not balanced or not checked.
Compounds:
- 1,2-Diacyl-sn-glycerol(22:6(4Z,7Z,10Z,13Z,16Z,19Z)/18:1(9Z)) (MNXM1091580; biggM:12dgr226n31819Z)
- H2O (WATER; mnx:WATER), H2O, charge 0, SMILES [H]O[H]
- 1-acylglycerol (22:6(4Z,7Z,10Z,13Z,16Z,19Z)) (MNXM1093337; biggM:mag226n3)
- (9Z)-octadecenoate (MNXM1364393; chebi:30823), C18H33O2, charge -1, SMILES CCCCCCCC/C=C\CCCCCCCC(=O)[O-]

The same reaction in each source database:
- BiGG DAGAH_DHA_OLE_c (Diacylglycerol acylhydrolase (22:6(4Z,7Z,10Z,13Z,16Z,19Z)/18:1(9Z))): H+ + Octadecenoate (n-C18:1) + 1-acylglycerol (22:6(4Z,7Z,10Z,13Z,16Z,19Z)) = H2O H2O + 1,2-Diacyl-sn-glycerol(22:6(4Z,7Z,10Z,13Z,16Z,19Z)/18:1(9Z))
